Pathway figure: G protein activation and signaling
Paper: The Role of gsp Mutations on the Development of Adrenocortical Tumors and Adrenal Hyperplasia. Maria Candida Barisson Villares Fragoso, et al. Front Endocrinol (Lausanne). 2016;7:104. PMC4962502, F2
Automatic matches of the figure's words to Homo sapiens gene names (unchecked): MTG1, ADCY1, ADCY2, ADCY3, ADCY4, ADCY5, ADCY6, ADCY7, ADCY8, ADCY9, ADCY10, ATP8A2, PRKAR1A, PRKAR1B, PRKAR2A, PRKAR2B, PRKACA, PRKACB, PRKACG, GNAS, GSM1, CREB1, CREB3, CREB5, CREB3L1, CREB3L2, CREB3L3, CREB3L4, CREM, ATF1, ATF2

Caption: Schematic representation of G protein activation and signaling. Heterotrimeric G proteins are composed of three distinct subunits alpha, beta, and gamma. Activity G protein depends on the alpha subunit. The alpha subunit contains high-affinity binding sites for guanine nucleotides (GDP) and has intrinsic GTPase activity. The GDP-bound form binds tightly to beta and gamma units in its inactive state. The GTP-bound form dissociates from beta and gamma units and serves as a regulator of effectors proteins. The receptor molecules cause the activation of G proteins by facilitating the exchange of GTP for GDP on the alpha subunit. The duration of subunit separation is timed by the rate of alpha subunit-mediated hydrolysis of GTP. The gsp mutations Arg201Cys and Gln227Arg at exons 8 and 9, respectively, of GNAS causing a constitutive signal of cAMP pathway.
